A lipid-related gene of Arabidopsis thaliana (LIPID MAPS Proteome Database).

EC Number: 3.1.3.21
BioCyc pathways: flavin biosynthesis I (bacteria and plants)
GO function: glycerol-1-phosphatase activity (IEA); glycerol-3-phosphatase activity (IDA); metal ion binding (IEA)
GO process: dephosphorylation (IDA); glycerol biosynthetic process (IMP)
GO component: mitochondrion (IDA)
Domains: HAD hydrolase, subfamily IA; HAD-like domain

The entry described above is GS1, haloacid dehalogenase-like hydrolase family protein (Arabidopsis thaliana).